pentachlorophenol early events
Adverse outcome pathway 5, AOP-Wiki. Short name: PCP early events

Abstract:
This case study aims at making AOPs triggered by oral exposure to Pentachlorophenol (PCP) of liver and possible new aspect of systemic toxicity. In this case study, Pentachlorophenol (PCP) was monitored for adult mouse liver transcriptome responses 2, 4, 8 and 24 hours after single oral administration with four dose levels, 0, 10, 30 and 100mg/kg, using Affymetrix GeneChip MOE430 2.0. The expression data were absolutized by the Percellome method and expressed as three dimensional (3D) surface graphs with axises of time, dose and copy numbers of mRNA per cell. Homemade software RSort was used for comprehensive screening of the 3D surface data followed by visual inspection to confirm the significant responses, and PercellomeExploror for cross-referencing. In the first 8 hours, approximately 100 probe sets (PSs) related to PXR/SXR and Cyp2a4 and other metabolic enzymes were induced, and Fos and Junb were suppressed. At 24 hours, about 1,200 PSs were strongly induced. Cross-referencing the Percellome database consisting of 111 chemicals on liver transcriptome revealed that about half of the PSs belonged to the metabolic pathways including Nrf2-mediated oxidative stress response networks, sharing with some of the 111 chemicals. The other half was interferon signalling network genes (ISG), and was unique to PCP. Toll like receptors and other pattern recognition receptors, interferon regulatory factors and interferon alpha itself were included. On the other hand, inflammatory cytokines were not induced. In summary, functional symptoms of PCP, such as hyperthermia and profuse sweating might be mediated by the ISG rather than the hitherto documented mitochondrial uncoupling mechanism. Reports of imiquimod and RO8191 as agonists of toll-like receptor and interferon receptor might associate PCP with a seed for interferon mimetic drugs (cf. Figure below).
This case study will also serve as an example of how the Percellome Project Database and Percellome Analytical Tools can be effectively applied to the AOP development. Further studies including in silico data mining will expand the AOP to cover the chronic liver toxicity induced by PCP.

No key events are listed yet.